A compound

[Properties]
* Formula: C25H40N7O19P3S
* Exact mass: 867.1313
* Mol weight: 867.61

[Reactions]
* Propanoyl-CoA + 6 this compound + 6 NADPH + 6 H+ <=> 6-Deoxyerythronolide B + 7 CoA + 6 CO2 + H2O + 6 NADP+ (R00918, EC 2.3.1.94)
* this compound <=> Propanoyl-CoA + CO2 (R00923, EC 4.1.1.-)
* this compound + Pyruvate <=> Propanoyl-CoA + Oxaloacetate (R00930, EC 2.1.3.1)
* ATP + Propanoyl-CoA + HCO3- <=> ADP + Orthophosphate + this compound (R01859, EC 6.4.1.3)
* this compound + H2O <=> Methylmalonate + CoA (R02764, EC 3.1.2.17)
* (R)-Methylmalonyl-CoA <=> this compound (R02765, EC 5.1.99.1)
* 5 this compound + Malonyl-CoA + 5 NADPH + 5 H+ <=> 10-Deoxymethynolide + 6 CoA + 6 CO2 + 5 NADP+ + 2 H2O (R06458, EC 2.3.1.239)
* 6 this compound + Malonyl-CoA + 5 NADPH + 5 H+ <=> Narbonolide + 7 CoA + 7 CO2 + 5 NADP+ + 2 H2O (R06459, EC 2.3.1.240)
* 8 this compound + Palmitoyl-[(hydroxy)phthioceranic acid synthase] + 16 NADPH + 16 H+ <=> 8 CoA + C40-Phthioceranyl-[(hydroxy)phthioceranic acid synthase] + 16 NADP+ + 8 CO2 + 8 H2O (R12380, EC 2.3.1.287)
* 7 this compound + Palmitoyl-[(hydroxy)phthioceranic acid synthase] + 14 NADPH + 14 H+ <=> 7 CO2 + C37-Phthioceranyl-[(hydroxy)phthioceranic acid synthase] + 14 NADP+ + 7 CoA + 7 H2O (R12381, EC 2.3.1.287)
* 4-Nitrobenzoyl-CoA + Malonyl-CoA + 4 this compound + 4 NADPH + 4 H+ <=> Demethylluteothin + 5 CO2 + 6 CoA + 4 NADP+ + 3 H2O (R12467, EC 2.3.1.289)
* 4-Nitrobenzoyl-CoA + Malonyl-CoA + 6 this compound + 6 NADPH + 6 H+ <=> Demethyldeoxyspectinabilin + 7 CO2 + 8 CoA + 6 NADP+ + 5 H2O (R12468, EC 2.3.1.290)

[Pathways]
* Valine, leucine and isoleucine degradation (map00280)
* Biosynthesis of 12-, 14- and 16-membered macrolides (map00522)
* Glyoxylate and dicarboxylate metabolism (map00630)
* Propanoate metabolism (map00640)
* Carbon fixation pathways in prokaryotes (map00720)
* Metabolic pathways (map01100)
* Biosynthesis of secondary metabolites (map01110)
* Microbial metabolism in diverse environments (map01120)
* Carbon metabolism (map01200)

[Modules]
* Ethylmalonyl pathway (M00373)
* Hydroxypropionate-hydroxybutylate cycle (M00375)
* 3-Hydroxypropionate bi-cycle (M00376)
* Propanoyl-CoA metabolism, propanoyl-CoA => succinyl-CoA (M00741)
* Erythromycin biosynthesis, propanoyl-CoA + methylmalonyl-CoA => deoxyerythronolide B => erythromycin A/B (M00774)
* Pikromycin/methymycin biosynthesis, methylmalonyl-CoA + malonyl-CoA => narbonolide/10-deoxymethynolide => pikromycin/methymycin (M00776)

[Classification]
* Lipids > FA  Fatty acyls > FA07 Fatty esters > FA0705 Fatty acyl CoAs

Name of this compound: (S)-Methylmalonyl-CoA
KEGG compound C00683
Also called: (S)-Methylmalonyl-coenzyme A; (2S)-Methylmalonyl-CoA; D-Methylmalonyl-CoA

[Cross-references]
* PubChem: 3952
* ChEBI: 15466
* LIPIDMAPS: LMFA07050164
* PDB-CCD: MC0[PDBj]
* J-GLOBAL: J921.435F
